MNXR135972: Phospholipase A2 (phosphatidylglycerol, n-C12:0) (periplasm)

Reaction: 1-dodecanoyl-sn-glycero-3-phospho-(1'-sn-glycerol) (MNXM147673) + dodecanoate (MNXM402) = Phosphatidylglycerol didodecanoyl (MNXM162584) + H2O (WATER)
Not balanced or not checked.
EC numbers: 3.1.1.4 (phospholipase A2)

The same reaction in each source database:
- ModelSEED rxn09158 (Phospholipase A2 (phosphatidylglycerol, n-C12:0) (periplasm); PLIPA2G120pp; Phospholipase A2 (phosphatidylglycerol, n-C12:0)): H2O + Phosphatidylglycerol didodecanoyl = H+ + ddca + 1-Acyl-sn-glycero-3-phosphoglycerol dodecanoyl
